Activate, phospholipase leads to Decrease, surfactant
Key event relationship 1488, AOP-Wiki
Upstream event: Activate, phospholipase
Downstream event: Decrease, surfactant

Part of:
- Gastric ulcer formation (AOP 217)
- Helicobacter pylori to gastric ulcer (AOP 229)